# Thiamine (INN)
KEGG drug D08580
Also called: Vitamin B1 (TN)

## Properties
  Formula: C12H17N4OS. Cl
  Exact mass: 300.0812
  Mol weight: 300.81

## Efficacy
  Supplement (vitamin B1)

## Classification
  Anatomical Therapeutic Chemical (ATC) classification > A ALIMENTARY TRACT AND METABOLISM > A11 VITAMINS > A11D VITAMIN B1, PLAIN AND IN COMBINATION WITH VITAMIN B6 AND B12 > A11DA Vitamin B1, plain > A11DA01 Thiamine (vit B1)
  Risk category of Japanese OTC drugs > Third-class OTC drugs > Inorganic and organic chemicals > Thiamine

## Comment
  ATC code: A11DA01
  Chemical structure group: DG00125
  Product (DG00125): D02094<JP/US>

## Cross-references
  CAS: 59-43-8
  PubChem: 96025264
  ChEBI: 33283
  LigandBox: D08580
  NIKKAJI: J203.781E
